MNXR204849: reaction in the MetaNetX namespace

Reaction: fluvstatin-glucuronide [side 1] + H(+) [side 1] + ADP [side 1] + phosphate [side 1] = fluvstatin-glucuronide [side 2] + ATP [side 1] + H2O [side 1]
Mass and charge balanced. Transport between compartments.
Compounds:
- fluvstatin-glucuronide (MNXM1582453; vmhM:fvsgluc), C30H32FNNaO10, charge -1, SMILES CC(C)N1C2=CC=CC=C2C(C2=CC=C(F)C=C2)=C1/C=C/C(O)CC(CC(=O)[O-])OC1OC(C(=O)[O-])C(O)C(O)C1O.[Na+]
- H(+) (MNXM1; mnx:PROTON), H, charge 1, SMILES [H+]
- ADP (MNXM40333; chebi:456216), C10H12N5O10P2, charge -3, SMILES NC1=NC=NC2=C1N=CN2[C@@H]1O[C@H](COP(=O)([O-])OP(=O)([O-])[O-])[C@@H](O)[C@H]1O
- phosphate (MNXM9; chebi:43474), HO4P, charge -2, SMILES [H]OP(=O)([O-])[O-]
- ATP (MNXM3; chebi:30616), C10H12N5O13P3, charge -4, SMILES NC1=NC=NC2=C1N=CN2[C@@H]1O[C@H](COP(=O)([O-])OP(=O)([O-])OP(=O)([O-])[O-])[C@@H](O)[C@H]1O
- H2O (WATER; mnx:WATER), H2O, charge 0, SMILES [H]O[H]

The same reaction in each source database:
- VMH FVSGLUCabc: Water [cytosol] + ATP [cytosol] + fluvstatin-glucuronide [extracellular] => h [cytosol] + ADP [cytosol] + hydrogenphosphate [cytosol] + fluvstatin-glucuronide [cytosol]
